TTK (TTK protein kinase)
Signalling relations curated in SPIKE. Organism: Homo sapiens.

- Downstream: TTK inhibits (-) Mitotic Spindle by phosphorylation, acting on PRC1 [Liu 2003, PMID 12686615] [Fisk 2003, PMID 14657364]
- Downstream: TTK activates (+) TACC2 by phosphorylation [Dou 2004, PMID 15304323]
- Downstream: TTK activates (+) CDCA8 by phosphorylation [Kang 2009, PMID 19228686]
- Interacts with: TTK [PMID 20360068]; TTK [PMID 20360068]; TAB2 [PMID 14743216]; MAP3K3 [PMID 14743216]; TUBB (IP) [PMID 15304323]; TNFRSF1B [PMID 14743216]; IKBKG [PMID 14743216]; MPRIP [PMID 14743216]; TNFRSF1A [PMID 14743216]; ENOPH1 (Y2H) [PMID 16169070]; NFKB2 [PMID 14743216]; TACC2 [PMID 15304323]; MAP3K1 [PMID 14743216]